# SFP1 regulon (part 3 of 3)

Organism: Saccharomyces cerevisiae S288c
Source: YEASTRACT+
Targets: 3905 genes: 459 with DNA binding evidence, 3788 with expression evidence, 342 with both
Sign: positive means that the factor raises the gene's expression

SUA7, RPC40, MRD1, MRI1, KAR3, NOC4, ASN1, SUE1, DPB2, HDA3, RPO26, MLC2, BI3, ECM1, FUN12, MAK16, TPD3, KTD1, AVT5, PRS4, YBL029W, YBL028C, LSM2, PIM1, UTP20,
RER2, GPI18, YBR012C, CDS1, HMT1, PDX3, FAT1, GIP1, REG2, RPG1, SEC18, JEM1, NUP82, AAP1, SNR36, SUC4

Microarray analysis - WT vs TF Deletion (indirect evidence; Cipollina 2008, PMID 18174152). Strain cen.pk-113-7D. Condition: Cells grown in 1-liter working volume chemostats at 30 °C, stirred at 800 rpm, pH controlled at 5.0, constant working volume and in Steady-state. Glucose-limited cultures grown anaerobically at a dilution rate of 0.05 h⁻¹ Transcription factor gene deletion. Genes negatively regulated (265):
YSA1, SDS24, VVS1, GFD2, MXR2, RNQ1, PGK1, IMG1, ERS1, FUB1, PTC6, FIG2, MPH2, HO, HBT1, ASF2, PPH22, INH1, VCX1, YDL114W, YDL071C, COX9, PSA1, SED1, UPS3,
COX20, YDR249C, SKP1, TRR1, IAT4, PDR15, MFA1, YDR467C, APA2, FIT1, PAD1, YEL074W, YEL068C, UTR4, YEL023C, NPP2, EDC2, HVG1, FCY21, GPP2, ICL1, PTC2, SHC1, SSA4, PMD1,
SPI1, BCK2, RPH1, TOG1, YER186C, YER188W, AAD16, FET5, AGX1, BUD27, PAU5, WWM1, YFR018C, PAU11, VRG4, STR3, PUS2, YGL052W, STT3, LEU1, GSC2, PAC10, YGR079W, TPO2, THI4,
SNG1, ADE3, TOS2, AZR1, SPG1, SOL4, GND2, BGL2, PAU13, WSC4, SNF6, RIM4, DUR3, BCD1, PPE1, LAM4, RTC3, MSR1, HXT4, SBE22, CHS7, MTC6, IKI1, MDM31, PAU14,
POT1, SIM1, POR2, SDP1, YIR016W, FLO11, DAL1, DAL4, DAL7, PAU1, PEX2, ELO1, ASG7, ROQ1, GLG2, LCB3, YJL132W, YJL118W, NCA3, PRM10, OPI3, SFC1, HMS2, PGU1, MPH3,
EMC3, PIR3, NNR2, OAC1, CWP2, CWP1, CUE2, SRX1, PRY2, YKR040C, KTR2, SRL3, YLL066C, PAU18, PAU17, NSE1, NFG1, GAL2, YLR112W, RKM5, YLR152C, ASP3-1, YLR156W, IDP2, TFS1,
YLR179C, THI7, YLR252W, GSY2, EXG1, FKS1, BUD8, FBP1, DUS3, CTR3, URA4, LEU3, YLR460C, PRM6, YOX1, AAC1, PDL32, YMR103C, INP2, SGS1, FMP42, FUS2, PRC1, SCW10, FKS3,
BXI1, PRM1, ALP1, NAR1, YNL208W, MLS1, LEU4, YNL046W, IDH1, HEF3, SIS1, MRPS12, FRE4, MAN2, AAD15, BDS1, YOL162W, ZPS1, YOL153C, GAS4, MDH2, MSB4, SHR5, DSC2, DDR2,
GAS5, IZH2, AHC1, CIN5, CYT1, PDR5, PUP1, MSB1, ODC2, ISU2, KIN4, SRL1, YOR248W, TPO4, COT1, PUT4, YPL264C, THI21, YPL247C, FAS2, PRM3, GUP2, MF(ALPHA)1, SVS1, PEP4,
GIP3, ODC1, HTC1, RGL1, CAM1, HST2, LSP1, CSR2, FCY1, YPR063C, OPY2, YPR127W, NCE102, TPO3, RPC82, QCR2, DFP1, YAT1, ALG3, SSA3, PRX1, YEL1, YBL055C, SAS3, MOH1,
PEP1, ACH1, CPP1, CHS2, TEC1, YBR085C-A, YJL068C, MRPL8, LAS21, MHP1, IRC18, SNR6, MEO1, RDN5-1, RDN25-1

Microarray analysis - wt vs TF mutant (indirect evidence; Cipollina 2008, PMID 18174152). Strain CEN.PK 113-7D. Condition: wt vs TF mutant verduyn media during glucose (anaerobic)-limited growth. Genes positively regulated (38):
RPB5, AAG1, KRR1, PWP2, LHP1, RLI1, VBA4, GIR2, YDR341C, YDR514C, SER3, ROK1, EFM5, TIF4631, AIM17, TCD1, FUR1, BAT2, TEF4, NUP120, TCD2, RFU1, CDC3, IMD4, SNO1,
ADE4, NOG2, DSE4, RPL7B, RPA135, TIF5, RRP9, TIF3, FUI1, URA7, FUR4, OLA1, RPL4A

Microarray analysis - wt vs TF mutant (indirect evidence; Cipollina 2008, PMID 18524923). Strain CEN.PK113.7D. Condition: ethanol/glucose-limited growth. Genes negatively regulated (499):
FLO9, YBR096W, YBR099C, VID24, YSA1, YBR116C, MUD1, HSL7, YBR137W, CNS1, TOS1, POP7, SEC66, SWD3, NTC20, KTR4, DER1, AME1, ATG12, POP4, TSC10, DPB3, HAB1, APE3, VBA2,
YCL065W, PEX34, KAR4, GRX1, MXR2, BIK1, FUS1, FRM2, RVS161, ADY2, ADP1, PET18, HSP30, RRP43, RBK1, TAF2, PER1, SSK22, ERS1, CSM1, FIG2, HMRA2, YCR097W-A, MPH2, HO,
DTD1, YDL218W, RRI1, UGA4, RTN2, FAP7, YDL158C, EXP1, RPN6, SRP14, NUR1, YDL085C-A, RXT3, BDF2, CBS1, PRP9, DIA3, YRB1, RAD57, TRP1, SNQ2, PSF1, DAD1, GCV1, CPP3,
ENA5, RSM10, HEM13, SNF11, PPH3, SHU2, TRS85, DPB4, YDR133C, YCF1, RGP1, RUB1, MTQ2, CWC15, TAF10, SEC7, NVJ3, VPS64, SPC19, RAV2, CPP2, SIR4, PRP42, FMN1, CIA1,
DPP1, SUR2, GPI11, CPR5, GIC2, RQC1, MRX8, BCP1, TFC6, SEM1, KEI1, YPR1, DXO1, FRQ1, IAT4, RPB7, RPN9, MFA1, VPS60, SEC20, SPS1, APA2, CAB1, HSP31, STL1,
SDD1, UTR2, CYC7, UTR4, BUD16, NPP2, IRC22, BIM1, YPT31, SPO73, ISD11, GPP2, THO1, SSA4, RTT105, LSM4, YER121W, DSE1, YER137C, SPI1, RAD4, RAD24, ISC10, FAU1, YER187W,
YER188W, AAD16, GYP8, STE2, BUD27, PAU5, HXT10, LOC1, YFR006W, GSY1, PES4, OSW7, PDE1, VRG4, NIF3, BOL2, YGL193C, YGL185C, TOS3, BUD13, PEX14, CEG1, RNA15, AGA2, TFG2,
POP6, YGR035C, BUD9, NQM1, RME1, YGR050C, SPT4, SMD1, YGR079W, PRE9, THI4, YGR151C, RSR1, OKP1, BNS1, NOP19, SAY1, RTT102, UPA1, WSC4, YHL008C, VPS29, YHI9, DDE1, FSH1,
SMF2, LRP1, YNG2, GEP4, BIG1, SET1, LSM12, CIA2, ANS1, NSG1, CHS7, DCD1, SPO12, RTT107, OYE2, SSP1, CTF8, PPX1, CRG1, YHR210C, YIL177C, VPR1, TMA108, RRT14, RHO3,
PRM5, POR2, SDP1, COX5B, DPH1, SEC28, PIG2, APQ12, PRM2, BAR1, TIR3, EST3, URM1, PRI1, MSL1, STS1, DAL1, DAL4, PAU15, YIR043C, YJL218W, NCE101, PRP21, ASG7, PRM10,
PET130, YJL009W, SAG1, IME1, YJR096W, JJJ3, NNF1, JHD2, AAD10, MPH3, FRE2, YKT6, HYM1, ASH1, YKL177W, KDX1, RMA1, PMU1, SRP21, KTI12, CWP1, MIF2, OSI1, YKL063C, CSE4,
VPS24, CCE1, LAC1, NTR2, GLG1, UTP30, KTR2, BET3, DAD2, PTR2, PCK1, SKG1, LDB18, GRC3, ORC3, THI73, NSE1, NFG1, MLO50, SPC3, BOS1, NYV1, HRT3, YLR112W, RMP1,
RNH203, SEC10, ADY4, SYM1, YLR252W, VPS63, RPS28B, NEJ1, NNT1, COQ11, YHC1, EXG1, UBC12, CDA1, GAS2, CIS1, NMD4, REH1, YLR402W, RPN13, DIF1, SST2, PGA3, ATR1, COQ5,
BET5, POB3, HUG1, PRM6, CGI121, AIM34, SUB1, ARA2, KAR5, IRC21, VPS20, YMR090W, FOL3, SHH3, CIN4, FDO1, ALD3, SIP18, GCV2, DML1, ERG8, FMP42, FUS2, CUS1, MLO1,
RCE1, SCW10, DIA1, YMR316C-B, DDI2, PRM1, POL2, RTT106, NOP13, BNI5, YNL165W, IBD2, PGA2, MFA2, YNL134C, FYV6, TEP1, YNL046W, SIW14, PPG1, EGO4, AGA1, BRE5, MNT4, YNR065C,
YOL162W, ZPS1, GRE2, RIB4, RRP40, HRT1, TRM11, MSB4, TPT1, HST1, NTG2, PRE6, GAS5, HTZ1, YSP3, AUS1, SFM1, BUB3, CIN5, AKR2, ETT1, SGT1, YNG1, ALG8, NRT1,
UFE1, YVC1, ARF3, KTR1, RAS1, PIN2, TFC7, TRS33, CAT5, PDR5, PNS1, YRR1, MPC54, SYC1, YOR186W, ISU2, DFR1, DGA1, CDC31, RBL2, PAC1, HUA2, RRP36, MPD1, BUD7,
MCH5, DGK1, GNT1, MYO2, YOR338W, PDE2, SCP1, RAD17, GPB1, THI21, CIN2, SSO1, ALG5, GRE1, AFT2, MF(ALPHA)1, UIP4, SPT14, OYE3, POC4, SPP1, TAF14, ATG21, PNG1, EEB1,
YPL088W, YPL071C, PDR12, ARL3, SGF11, SMA1, MRPS16, SNF8, HAT1, YPR003C, HAL1, CMR3, APL4, BRR1, ARO7, JID1, ISA2, TMH18, SNT309, YTH1, CUR1, MRP2, YPR196W, ARR1, GCV3,
YAL037W, UIP3, MST28, ROX3, SSA3, PTC3, PSY4, YBL036C, RRN10, RFT1, PDR3, FLR1, FMP23, RFS1, YBR053C, NRG2, ALG14, SLM4, POL30, GYP6, YIL080W, YOL038C-A, MNC1, MEO1

Microarray analysis - wt vs TF mutant (indirect evidence; Cipollina 2008, PMID 18524923). Strain CEN.PK113.7D. Condition: ethanol/glucose-limited growth. Genes positively regulated (197):
AIM3, RPB5, MET8, TDP1, ARO4, MGR1, YCL042W, LEU2, ILV6, STP22, TVS1, BUD31, ATG15, CDC39, RGT2, LHP1, KNH1, SIT4, PRM7, NOP1, DNF2, SAN1, RPA14, HOM2, HKR1,
PAC11, SPC25, ISC1, ERG28, HOM3, ARG56, YER076C, PTC2, AVT6, NSA2, YER152C, OXA1, LAM5, RPL22B, HAC1, YFR018C, CSS2, PHO4, HXK2, MTO1, CLG1, YGL204C, SUT1, SCS3, MET13,
PUS2, OLE1, PRP18, SCM4, RSC1, NOP7, MEP1, ECL1, CYS4, NSR1, TIF4631, YCH1, YHL050C, RPL8A, GUT1, SOD2, ERC1, PCL5, IRE1, FUR1, IMD2, RRD1, XBP1, TIM44, MGA2,
ALB1, GZF3, UTP10, BBC1, MPS3, MPP10, ILV3, TES1, RBH2, CYC1, LIA1, YJR115W, TDA4, EFM3, EAP1, PTK1, MST1, APE2, RRN3, SRX1, TEF4, DEF1, ASK1, GAP1, SIS2,
SRP40, YLL053C, AQY2, COX19, SSK1, PDC1, RFU1, YPS1, ZRT2, PUT1, SKG3, UPS1, IFH1, HAP1, YLR280C, RSO55, KAP95, SFP1, IMD3, NGK1, NDI1, YML082W, HMG1, CYB2, SPT5,
RCH1, MOT3, YPK2, ECM16, RRB1, TIF34, SKY1, RRP5, YMR253C, YMR265C, DSK2, FCP1, LCB1, NIP1, YRF1-6, EMW1, RPL18B, GIS2, ATG2, ZWF1, UBP10, ALF1, MEP2, AAH1, NOP2,
NOG2, COS10, HPF1, IZH4, PRS5, ARG1, RPL3, LPX1, LEU9, LAS17, MRM1, DED1, RRS1, MRS2, RPA190, YOR342C, PUT4, GDS1, VTS1, ATG41, PCL8, RPL7B, NOG1, RPS9A, IRC15,
RPA135, TKL1, CSA1, DPM1, GDH3, ERV46, CYC3, MAK16, DEP1, YAT1, SWH1, IMD1, YAR075W, YBL112C, YBL094C, SEF1, HEK2, YBL029W, OLA1, RPG1, JEM1, UBX6

Microarray analysis - WT vs TF Deletion (indirect evidence; Reimand 2010, PMID 20385592). Strain BY4741; S288C; R1158. Condition: Standard YPD conditions Dataset ewxtracted from The Longhorn Array Database (LAD). Transcription factor gene deletion. Genes negatively regulated (1145):
PAU8, TDA8, RXT2, MMS4, SIF2, VID24, MUD1, TFC1, SHE3, AGP2, YBR137W, YBR138C, MRPS9, CNS1, ICS2, AMN1, EXO5, ARL1, TYR1, FZO1, MSI1, KTR4, BEM1, FTH1, AME1,
HPC2, ATG12, YBR226C, MCX1, PBP2, ABD1, SRB6, MTC4, RIB5, POP4, SHG1, YBR277C, DPB3, MRPL27, SNF5, VBA3, HMLALPHA2, MRC1, KAR4, KTA1, ATG22, FUS1, AGP1, DCC1, BUD3,
YCP4, MATALPHA2, IMG2, FUB1, OCA4, YCR097W-A, YCR102C, RDS1, AAD3, SHS1, WHI4, GDH2, DLD2, UGA3, ENT1, RPN5, ARF2, QRI1, POL3, BRE1, BDF2, USO1, NPC2, SLX5, YDL011C,
MED2, ATP16, MCD1, GCV1, HEM13, EMC10, YOS9, TGL2, PDC2, MSH6, SPO71, TRS85, APC4, DPB4, FIN1, MRX16, YCF1, MTQ2, PEX7, TAF12, SWI5, NUM1, NBP2, TAF10, UBC1,
CSN9, SND1, HST4, REF2, CAB5, RAV2, GTB1, HTB1, YDR230W, PEX5, CHL4, YDR262W, AKR1, CCC2, GLO2, RNH202, MRX10, RTT103, HDA2, MHR1, ATP5, CFT1, GIC2, SSF2, PIB1,
RAD34, MCM21, PEP7, PEX3, RQC1, YDR338C, SBE2, TFC6, DXO1, ATP17, SHE9, ARO80, PPN1, HEH2, TFB3, MFA1, PKH3, IZH1, KRE28, YDR544C, SIT1, UTR4, NOP16, PRP22, CHO1,
MIG3, PHM8, KRE29, GLN3, CAJ1, RSM18, JHD1, GPP2, VHR2, YER079W, FLO8, SWI4, LSM4, DSE1, FTR1, SCC4, YER158C, BUR6, YER186C, YER188W, YRF1-2, YFL068W, YFL067W, YFL064C, YFL063W,
SNZ3, AAD16, AAD6, RGD2, YPT1, GYP8, STE2, EPL1, BUD27, HSP12, IES1, NIC96, YPI1, MIC19, DCV1, IOC3, FAB1, ECO1, PTR3, SMC2, QCR6, RSC8, OSW7, RMD8, ZRT1,
RTG2, HAP2, TAN1, MTC3, COX13, YGL188C, AIM14, ARI1, YGL152C, MRF1, MRM2, PCL10, CEG1, CUE3, RMD9, MLC1, TOS8, VPS45, NBP35, AFT1, MRH4, OLE1, RNA15, AGA2, SCW11,
PDR1, ERG4, SWC4, TFG2, SNU71, ERV1, GSC2, BUD9, TAM41, TFC4, ERG25, YGR079W, PRP31, DBF2, DRN1, CLB1, CLD1, DAM1, YGR127W, SYF2, YGR130C, VPS62, SKN1, THI4, GTR2,
PSD2, OKP1, YGR182C, QCR9, TFG1, CIR1, RSM27, MRPL9, YHB1, MIC26, LSC2, RIE1, NOP19, GCN5, TAF1, RTT102, CWC22, SCW4, YRF1-3, YHL050C, YHL049C, WSC4, RIM101, OTU2, HSE1,
QCR10, GPA1, STP2, ERG11, MYO1, YHI9, PUT2, DDE1, COX6, MED6, PAN5, RRP4, PCL5, PTC7, LRP1, YNG2, BIG1, UBA4, ORC6, LSM12, ARO9, DSE2, YHR173C, PPX1, FLO5,
YHR212C, YHR213W, YHR217C, YHR218W, YHR219W, YIL177C, VTH1, CSS1, NIT1, COA1, GUT2, MCM10, NDC80, TPM2, RRT14, RPI1, RHO3, NUP159, POR2, PFK26, MOB1, SLM1, BMT5, RSM25, YIL092W,
PIG2, ULP2, FAF1, YIL014C-A, TIR3, EST3, URM1, EPS1, BET1, CFD1, YIL001W, MPH1, DJP1, DSN1, STS1, NRE1, YJL225C, SWI3, JJJ2, SSY5, IDS2, RPB4, PET130, CTK2, POL31,
GEA1, CYC1, ISY1, BFA1, KCH1, RFC2, STE18, YJR087W, BIR1, YJR098C, JHD2, ATP2, VPS70, RSF2, STR2, SGM1, MCM22, TTI2, HIR3, IPA1, MGM101, YJR149W, DAN4, PGU1, AAD10,
YJR157W, HXT16, YKL222C, YRA2, STE6, CBT1, TOR2, PEX1, CNB1, HYM1, STE3, TPK3, MCR1, SDH3, CMC1, YKL136W, SSH4, YKL123W, SRP21, RAD27, ABF1, YKL111C, KTI12, SLD2, YJU2,
MIF2, SMY1, YKL076C, MUD2, STB6, OSI1, YKL070W, YKL063C, MSN4, BLI1, MPE1, LPX2, CSE4, ELM1, ANR2, PRI2, MMO1, PHD1, VPS24, NFU1, TUL1, CDC16, ATP7, PRP40, CCE1,
BYE1, MRP17, DID4, MRPL13, PRY2, YPT52, VPS51, ALY1, NTR2, SET3, SPC34, UTH1, PLN1, YSR3, TRM2, OAF3, BET3, ECM4, MSA2, PRP16, PTR2, PCK1, UBP11, SIR1, GEX2,
YLL067C, YLL066C, YLL053C, FRE6, SDH2, UBI4, RIX7, FRA1, KNS1, ORC3, SFI1, DNM1, LOT6, IZH3, SNF7, SED5, RSC58, MLH2, COX12, STU2, MLO50, ERG3, FYV7, RGR1, BOS1,
SIC1, SRL2, RAX2, SMC4, GIS3, IOC2, APC9, CDC45, REX3, YLR112W, AVL9, CLF1, YLR122C, YLR123C, YLR125W, DCN1, SLX4, TIS11, SMD3, PEP3, GID11, YLR156W, YLR159W, YLR161W, UPS2,
APS1, YLR171W, IDP2, SWI6, MDL1, PEX13, COQ9, HMX1, HRD3, PNP1, CLB4, TUB4, CDC123, CCC1, IFH1, UCC1, YLR225C, BUR2, ADY4, BNA5, YLR232W, EST1, ERF2, IRC20, CQD2,
NDL1, LCB5, VPS63, YPT6, PDR8, CMG1, SMD2, RSO55, YLR282C, PUT7, ECI1, NNT1, CTS1, MEC3, SEC72, YLR294C, ATP14, YHC1, ECM38, EXG1, IMH1, ATG39, TAD3, BUD6, YLR326W,
CHS5, SGD1, RSC2, YLR358C, VPS38, DCR2, STE11, NMD4, SSQ1, NAM2, SMC6, ART10, COX8, VPS33, BDF1, INA1, YLR416C, VPS36, CDC73, SPP382, TUS1, TDA5, TSR2, LSM3, LEU3,
SST2, RIF2, PDP3, NBP1, YLR458W, YLR460C, YLR462W, YLR463C, YLR464W, YLR465C, YRF1-4, YRF1-5, YML133C, NDI1, NGL3, ZDS2, TAF13, RAD10, RPM2, YML090W, AIM33, TUB1, TDA9, DUS1, WAR1,
COG8, POB3, SMA2, ORC1, MFT1, PIF1, HUG1, CMP2, CYB2, YML053C, SUR7, AIM32, RSE1, PRP39, RRN11, CAT2, VPS71, SRC1, RAD52, RCF1, YOX1, CVM2, TAF11, RAD33, ERG6,
CDC5, AIM34, TAF4, YMR007W, ERG5, STB4, MAC1, MSS1, CSI1, PEX12, YMR027W, TAP42, FAR8, RSF1, EIS1, HOF1, RCH1, MIH1, ARA2, CSM3, FAR3, YMR052C-A, STV1, AAC1, FET3,
SAM37, RNA14, RIM9, AEP1, KAR5, IRC21, RCO1, YMR075C-A, PDS5, VPS20, PDL32, NPL6, CTF13, SNZ1, MTG1, ATP25, MUB1, EUC1, YMR122C, SAS2, POM152, ERG29, GID8, GAT2, PSO2,
CIN4, YMR141C, NDE1, YMR153C-A, RIM13, YMR155W, INP2, MLH1, CEP3, HOT1, YMR172C-A, ECM5, FPY1, SSO2, ADD37, RTP1, YMR187C, MRPS17, GCV2, SGS1, SPG5, MRPL24, VTI1, ROT1, RAD14,
INP1, YMR209C, ERG8, FMP42, ORA1, TAF7, MTF1, FUS2, COA6, YMR245W, MLO1, COX7, PET111, SAP30, RRN9, SCS7, AEP2, NGL2, DSS1, HSH155, HER2, JNM1, YMR294W-A, GSR1, DYN3,
YME2, YMR304C-A, SCW10, YMR306C-A, GLC8, YMR320W, YMR326C, YRF1-6, YNL338W, YNL337W, DDI2, SNZ2, AAD14, RPD3, PEX6, MDJ2, FIG4, YNL324W, LEM3, YNL319W, SKP2, BXI1, RIM21, MSB3, PCL1,
MRPL10, PRM1, SEC2, ALP1, YNL266W, IST1, LTO1, ATX1, DSL1, RTC4, TEX1, RAD50, MPA43, YNL234W, BNI4, CSL4, YNL228W, JJJ1, CNM67, SQS1, MGS1, RAP1, IES2, VID27, RTT106,
WHI3, KAR1, SWT21, NPR1, YNL171C, BNI5, YNL165W, IBD2, IGO1, NSG2, CUZ1, LSM7, YNL146W, YNL140C, THO2, EAF7, FAR11, SPC98, DCP2, DMA2, YAF9, MET4, MIC27, RHO2, END3,
PMS1, TPM1, SUN4, AQR1, ARP5, MSG5, COX5A, SNI445, SLM2, IDH1, HHT2, FAP1, RCM1, IDP3, ASI3, LST8, ATG3, PRP2, ATP23, SNF12, SSK2, PPG1, HUB1, ARC35, AGA1,
PET494, YNR048W, MSO1, PUL4, YNR064C, DSE4, YNR071C, HXT17, AIF1, PAU6, YNR077C, AAD15, YOL163W, YOL162W, HXT11, HPF1, SPT20, PSF3, PPM2, ARG8, PFK27, MDH2, TRM11, MCH4, SKM1,
MSB4, ZEO1, INO4, TPT1, PKH2, YOL099C, HMI1, HAL9, MPD2, ATG19, NBA1, NUF2, INP54, THI20, PSH1, YOL050C, PEX15, NTG2, NGL1, YOL037C, YOL035C, SMC5, MSE1, SIL1, GAS5,
YOL029C, IFM1, TOS7, TLG2, ESC8, TOP1, IZH2, YSP3, DNL4, AUS1, PET127, ROD1, YOR019W, DDL1, HST3, BUB3, HMS1, EXO1, PEP12, STD1, RSB1, YOR050C, ETT1, VHS3, SGT1,
ASE1, LPL1, YNG1, CYT1, GYP1, SGO1, CDC21, UFE1, SKI7, RTS2, DIA2, CMR2, IES4, ULS1, PEX27, TOA1, SLK19, LIP5, GEP3, RUD3, HER1, KIN4, DFR1, MET7, SSP2,
ESA1, DGA1, YOR248W, APC5, CLP1, CDC31, HNT3, GPN2, YOR263C, DSE3, MOD5, RIM20, HEM4, RFM1, FSH3, YOR289W, UAF30, YOR296W, YOR300W, ISW2, SNU66, COT1, HSH49, GNT1, FRT1,
YOR325W, SNC2, MIP1, YOR338W, TFB6, SOG2, MSC6, CIR2, SNX3, PDE2, YOR364W, SCP1, GPB1, NDD1, NUD1, ALD4, AMF1, FRE3, YOR389W, YRF1-7, YPL278C, KAR9, PLC1, ACM1, CUB1,
BBP1, IQG1, NSL1, SSO1, YPL229W, CET1, CHP1, MMT2, YPL216W, CBP3, THI6, LEA1, IPL1, RKM1, TYW1, PGC1, YPL205C, HRR25, AFT2, OXR1, GUP2, MRN1, CTI6, TCO89, CUP9,
SPT14, NIP100, MRPL40, OYE3, DAP1, MRX4, PET20, AIM44, TGS1, PEP4, RAD53, PRP46, YPL150W, POC4, FRK1, MKK2, UME1, SPP1, GIP3, YPL136W, RDS2, TAF14, HHO1, VPS30, MRP51,
IDI1, HOS3, PEX25, CQD1, DPC25, SYH1, MSD1, YPL102C, ELP4, MSY1, PNG1, EEB1, ATP4, YPL077C, YTA6, YPL071C, MUK1, RGL1, MFM1, KTR6, ARL3, VPS16, MET31, YPL035C, YFS1,
SUV3, SKS1, RMI1, RAD1, ULP1, CTF19, IRC15, TAF3, RQC2, TFC8, ULA1, SNF8, HAT1, YPR003C, AIM45, YPR012W, CMR3, YPR014C, YPR015C, RLF2, ATP20, CCL1, NTO1, SRO7, ERV2,
IRC16, YPR039W, MCM16, YPR050C, MAK3, SMK1, SEC8, TFB4, BRR1, JID1, FCY1, ISA2, HOS1, LTP1, OPY2, YPR076W, SPN1, YAL045C, GCV3, CDC24, MTW1, PRP45, GIP4, NTG1, YAR047C,
YAR053W, YAR061W, YAR062W, YAR064W, YAR068W, YBL113C, YBL111C, YBL109W, ROX3, PRX1, YBL053W, SEC17, RIB1, PET9, HAP3, LDB7, NTH2, HHF1, HHT1, GRX7, ATP3, REB1, CNM1, YBR064W, ECM2,
NRG2, TOK1, TRL1, EXO70, PRY1, PRY3, ICS3, SMC3, LOG1, CHM7, UBX6, LOH1, YGR109W-A, YHL009W-A, YIL080W, YJL114W, YPL060C-A, YCL022C, YFL013W-A, YIL082W

Microarray analysis - WT vs TF Deletion (indirect evidence; Reimand 2010, PMID 20385592). Strain BY4741; S288C; R1158. Condition: Standard YPD conditions Dataset ewxtracted from The Longhorn Array Database (LAD). Transcription factor gene deletion. Genes positively regulated (909):
PHO3, PHO5, SND3, TEF2, GRS1, PTC4, VMA2, SUP45, ADH5, RPS6B, PCH2, GDT1, RPS9B, RPL21A, PGI1, YBR220C, PCS60, RRT2, ENP1, ARO4, REI1, SSH1, APE3, YBR287W, PHO89,
KRR1, PRD1, APA1, PDI1, YCL041C, GLK1, SRO9, RRP7, HIS4, ILV6, STP22, PGK1, YCR013C, RPS14A, ELO2, MATALPHA1, YCR043C, RRT12, IMG1, YCR049C, ARE1, YCR050C, THR4, PWP2, CPR4,
RSA4, PAT1, TUP1, YCR087W, YCR087C-A, ABP1, CDC39, YDL241W, SSB1, YDL228C, TRM8, GGC1, RPL35A, VMA1, RPL41A, NRP1, DHH1, CCT4, RPO21, RPL35B, RPP1B, YDL124W, GET3, YDL096C, PMT1,
RPS16B, RPL13A, RPP1A, RPL31A, SYO1, YDL062W, RPS29B, SLC1, LHP1, YDL050C, PRM7, BSC1, TSC13, NOP1, RPL4B, DAS2, SES1, RPS11A, KRS1, TPI1, DBF4, AIM7, RPS13, IPT1, SED1,
RLI1, ARX1, ALT2, YDR112W, VBA4, SAN1, YDR154C, RPA14, YDR157W, HOM2, ATC1, UPS3, YDR187C, CCT6, CRF1, ADK1, RTN1, LYS4, EXG2, PHM6, SUR2, ASP1, TIM11, UTP4, YDR341C,
HXT7, HXT6, HXT3, TRR1, TRP4, KEI1, RPP2B, ATO3, EFT2, UTP5, HPT1, DIT1, YDR417C, RPL12B, TIF35, NPL3, YDR433W, RPS17B, RPS18A, TSA2, RPL27B, TRS31, PHO8, SAM2, RPL12A,
RML2, FRD1, GTA1, GDA1, RAD23, HYP2, SPF1, VMA3, SNU13, MNN1, NTF2, TIR1, ISC1, PRO3, GCD11, ARB1, SAH1, ERG28, HOM3, HIS1, FCY2, RPL34A, HMF1, FCY21, VTC1,
ALD5, TRP2, MET6, RAD51, PRS2, RPS8B, SSA4, KAP123, SPR6, RPL23B, SHO1, AVT6, YER119C-A, RSP5, NSA2, RPS26B, YER152C, OXA1, MYG1, PAB1, TMT1, SEC53, RPL22B, FRS2, WWM1,
GCN20, LSB3, RPL2A, RPL29, RET2, HXK1, ADH4, HXK2, GUS1, YGL239C, CSE1, YGL235W, ADE57, VRG4, YGL199C, YIP4, RPS26A, ROK1, SUT1, ARO2, RPL9A, RPL1B, RPS2, PRP43, SNF4,
ARC1, RPL28, YGL102C, DBP3, RPL7A, PYC1, SDS23, ERV14, ALG13, HEM2, PNC1, RPL24A, RPL30, TRP5, KAP122, PUF4, LEU1, VMA7, YGR026W, RPS25A, RPL26B, ACB1, ORM1, YGR054W, ADE6,
VHT1, YGR067C, PAC10, TOM20, RPL11B, PDC6, UTP22, VAS1, TPC1, TEL2, MDR1, VOA1, RPS23A, PPT1, ASN2, LSB1, YGR137W, ECL1, RPL24B, GPC1, CYS4, PTI1, NSR1, YGR160W, RTS3,
TIF4631, YGR164W, RBG2, YGR176W, ATF2, TYS1, HGH1, YGR190C, HIP1, TDH3, ADE3, SER2, ZPR1, RPS0A, PFK1, SDA1, ENO1, YGR259C, TNA1, MES1, YGR265W, ERV29, ZUO1, YGR293C, EFM1,
SBP1, RPL8A, GUT1, GOS1, AIM17, YHL017W, RPS20, PRS3, MRP4, RPL14B, NEM1, SOD2, RPL27A, ARG4, DED81, YHR020W, RPS27B, YHR022C, MAS2, THR1, VMA16, ERC1, MSC7, INM1, RPP1,
SSZ1, DYS1, GAR1, HXT4, GRE3, GGA2, APE4, YHR125W, FUR1, NSG1, SPL2, RPL42B, CHS7, RPC10, SOL3, DNA2, DBP8, NMD3, ENO2, SVP26, GND1, RIX1, RPS4B, BAT1, PHO12,
IMD2, UBP7, RPL40A, CCT2, FLX1, RPL16A, AYR1, HIS5, ICE2, THS1, SER33, RPS24B, RGI2, GPP1, RPL34B, MMF1, DFG10, BCY1, TIM44, RPL2B, HYR1, ACO2, PHO90, YJL193W, SOP4,
RPS14B, RPS22A, BUD19, RPL17B, CPS1, TPK1, PIR5, HSP150, CIS3, VPS35, RPA34, ROQ1, TIF2, RPS21B, LCB3, MRS3, ALB1, PHO86, RNR2, SUI2, TDH2, SPC1, YJR015W, ILV3, YJR018W,
MDE1, VPS55, SSC1, ANB1, RPA12, CCT5, LIA1, YJR071W, RPL43B, SOD1, YJR115W, TDA4, STE24, ILM1, RPS5, YJR124C, MNS1, NMD5, XPT1, MET5, RPS4A, HMS2, BAT2, YJR154W, URA1,
DOA1, SAC1, ACP1, PRS1, RPL17A, PIR3, RPS27A, YKL153W, GPM1, OAC1, YKL102C, YPF1, CWP2, BUD2, CAB3, TEF4, YNK1, FBA1, TMA19, DEF1, UGP1, YKL030W, MAE1, TCD2, URA6,
MAK11, SWD2, URB1, MRT4, RPL14A, AUR1, MET14, YKR045C, NAP1, RPS21A, TIF1, PAM17, SIS2, TVP38, SRP40, RPL40B, MMP1, YBT1, RPL8B, GPI13, SSA2, POM33, COX19, DPS1, PSR1,
DRS1, NOC3, PAM18, MEU1, SDO1, ADE16, RPL15A, YLR030W, YLR031W, AFB1, YLR041W, TRX1, PDC1, RPS0B, SHM2, FRS1, RPL22A, BUD28, BMT6, PER33, SND2, RFU1, BUD20, RPL10, YLR076C,
EMP70, ALT1, ICT1, AHP1, HOG1, YPS1, YPS3, DIP2, ZRT2, PDC5, SPE4, STM1, ACS2, YLR162W, RPS31, DPH5, CBF5, SAM1, RPL37A, HCR1, PWP1, NOP56, YLR198C, YLR202C, MSS51,
CPR6, YLR217W, UTP13, ARV1, GPN3, MAP1, RCK2, YEF3, HSP60, RPS28B, DBP9, RPS30A, GSP1, PEX30, RPL38, RPS25B, VRP1, YLR338W, YLR339C, RPP0, RPL26A, KAP95, DIC1, YLR349W, TAL1,
ILV5, ADE13, RPS22B, ELO3, YLR379W, CSR1, RPS29A, AFG2, SFP1, DUS4, RPL31B, UTP21, URA4, IMD3, CNA1, CAR2, MRPL4, RPS1A, NGK1, VMA6, RPL6B, FPR4, DAT1, COQ5, URA5,
ALO1, YML082W, RPL6A, TCB3, RPS1B, IMD4, AMD1, TSA1, RPS18B, RPS17A, NSE5, APT1, YML018C, PLB2, ANY1, CLU1, IMP2, ERB1, MOT3, TVP18, SEC14, ADH3, YMR084W, YMR085W, VBA1,
UTP15, ILV2, HFD1, ASC1, ASI1, YMR119W-A, ADE17, RPL15B, PKR1, RRB1, RPL13B, TIF34, SWP1, DDR48, YMR173W-A, RGM1, HSC82, YMR193C-A, RPL36A, TOM40, PFK2, GAS3, GUA1, FSH2, RPS10B,
YHM2, RPL20A, ZRC1, GAD1, PRP24, DSK2, FCP1, ABZ2, HAS1, YMR290W-A, TDA1, LCB1, ADE4, ADH2, PSE1, NIP1, UPA2, FET4, ERR3, YNL303W, RPS19B, RPL18B, SEC21, HCH1, PDR17,
ORC5, GIS2, RPA49, CRS1, SUI1, ZWF1, ADE12, PPN2, MER1, SSB2, IPI3, RPS3, FMP41, RPL42A, YGP1, MFA2, AAH1, SRV2, KRE33, NCS2, RPC19, YNL109W, YNL108C, RAS2, RPS7B,
EOS1, LAT1, RPL16B, RPL9B, YDJ1, NOP2, YNL058C, YNL057W, POR1, LAP2, YIP3, BCL1, PUB1, HEF3, PYP1, RLP7, URK1, PHO91, SMM1, ACC1, TIM23, YNR021W, ALG12, COQ2, YNR042W,
TRM112, NOG2, HOL1, FRE4, YNR061C, PDR18, NOP8, RIB4, CDC33, RPL25, SMF1, RPS19A, RPL18A, MSN1, YOL107W, WSC3, IZH4, WRS1, YPQ1, ADH1, BRX1, DSC2, THP1, PRS5, GPD2,
ARG1, YOL057W, SPE2, RPS15, RPP2A, MDM38, YOL014W, RCL1, RRP6, UTP23, TIR4, STI1, CKB2, CUE5, WHI2, DBP5, RPL3, MSA1, PTC5, TMA46, RKI1, RPS7A, RAS1, CEX1, RPS28A,
LAS17, RPS30B, SER1, YOR200W, MRM1, HIS3, YOR203W, DED1, RET1, RPB8, WTM1, MKK1, RPL33B, SEC63, GCD1, VPH1, FSF1, CAF20, YOR277C, RDL1, YOR292C, RPS10A, RRS1, MUM3, MBF1,
YOR309C, NOP58, RPL20B, RPA43, RPA190, YOR342C, GDS1, VTS1, PRT1, RPS12, MRS6, GDH1, ATF1, ERR1, ERR2, DIP5, THI21, YAH1, YPL251W, ATG41, RPL36B, RBD2, YPL245W, HSP82, SUI3,
NEW1, RPL1A, BMS1, NIP7, TPK2, RPL7B, YPL197C, RTC6, RTT10, CDC60, RPL33A, YPL142C, RPL5, NAN1, CAR1, SEC62, NOG1, SSU1, RPS6A, RPS9A, YPL080C, RPL21B, HTC1, TIM50, ALD6,
CAM1, EGD1, SVL3, ERG10, VTC3, SWI1, RRP12, RPA135, TIF6, ATH1, YOP1, HTS1, GLN1, VMA13, TIF5, RPL43A, YPR044C, ATG11, ARO7, SPE3, TKL1, ISR1, RPN7, CTR1, RRP9,
TIF3, RHO1, SMX3, GDH3, BDH1, ECM1, AIM2, CLN3, CYC3, RBG1, FUN12, PMT2, FUN26, CCR4, CYS3, SSA1, EFB1, PHO11, IMD1, YAR075W, RPL32, RPL23A, YBL081W, YBL077W, ILS1,
RPS8A, YBL070C, PRS4, HEK2, YBL029W, YBL028C, RPL19B, SCT1, IPP1, OLA1, ETR1, CDS1, RPL4A, HMT1, RPS11B, YRO2, MRX18, BAP2, YBR075W, RPG1, RPL19A, IST2, SCP160, YJL070C, YJL068C,
MPM1, TDH1, KAR2, YBR219C, LYS20, IMP21, LYS21, YPR137C-A, YLL044W

Systematic name: YLR403W
Product: zinc-coordinating transcription factor SFP1
